Relations of Homo sapiens CYB561D1 in Comparative Toxicogenomics Database, through Pathway Commons
Gene-to-gene relations here were derived automatically, often by joining two papers through a shared chemical. They need not mean that one gene acts on the other.

CYB561D1 is affected by (+)-catechin [PMID 24763279]; 5-aza-2'-deoxycytidine [PMID 23300844]; CGP 52608 [PMID 28238834]; Lactic Acid [PMID 30851411]; acrolein [PMID 32699268]; alpha-pinene [PMID 32699268]; atrazine [PMID 22378314, 36841081]; benzo[a]pyrene [PMID 27901495]; calcitriol [PMID 21592394]; cisplatin [PMID 23300844, 27392435]; diuron [PMID 35967413]; leflunomide [PMID 28988120]; methyl methanesulfonate [PMID 23649840]; ozone [PMID 32699268]; sunitinib [PMID 31533062]; testosterone [PMID 21592394]; urethane [PMID 28818685]; volatile organic compound [PMID 32699268].
CYB561D1 is in a complex with RORA.